Detoxification pathway mediated by MSH
Mycothiol synthesis by an anomerization reaction through endocyclic cleavage. Shino Manabe, et al. Beilstein J Org Chem. 2016;12:328-333. PMC4778527, S1
